centrosome
Organism: Homo sapiens
Source: Ramilowski location, location

Members (287):
1. ACTR1A, ACTR1B, AJUBA, AKAP11, AKAP9, ALMS1, ARFGEF2, ARL2, ARL2BP, ARL3, ATF4, AUNIP, AURKA, BBS4, BBS9, BCL2L1, BICDL1, BIRC6, BLOC1S2, BOD1, BRSK1, BRSK2, BUB1B, C10orf90, CAMK2B, CC2D1A, CCDC28B, CCDC85B, CCDC92, CCNB1, CCNF, CCP110, CCSAP, CCT4, CCT5, CCT8, CDC14A, CDC16, CDC20, CDC25B, CDC42, CDK1, CDK2, CDK5RAP2, CEP104, CEP112, CEP120, CEP128, CEP131, CEP135
2. CEP152, CEP162, CEP164, CEP170, CEP19, CEP192, CEP20, CEP250, CEP290, CEP295, CEP350, CEP41, CEP43, CEP44, CEP55, CEP57, CEP57L1, CEP63, CEP68, CEP70, CEP72, CEP76, CEP78, CEP83, CEP85, CEP85L, CEP89, CEP95, CEP97, CETN1, CETN2, CETN3, CHD3, CHD4, CHEK1, CIR1, CKAP5, CLASP1, CLASP2, CLIC4, CLIC5, CNTLN, CNTRL, CNTROB, CPAP, CRMP1, CROCC, CSNK1A1, CSNK1D, CSPP1
3. CTDP1, CTNNB1, DAPK3, DCAF12, DCLRE1B, DCTN2, DCTN3, DCTN4, DISC1, DTL, ECPAS, ERCC6L2, EVI5, FAM110A, FAM110B, FAM110C, FBF1, FBXL7, FEZ1, FLII, FRY, FSD1, FTCD, GNAI1, GNAI2, GNAI3, HAUS1, HAUS2, HAUS3, HAUS4, HAUS5, HAUS6, HAUS7, HAUS8, HEPACAM2, HERC2, HOOK2, IFT20, IFT88, IQCB1, JTB, KATNA1, KATNB1, KIAA0586, KIF13A, KIF18A, KIF24, KIF2A, KIF2B, KIFC1
4. KIFC3, KIZ, KLHL22, LATS1, LATS2, LCA5, LRRCC1, LZTS2, MAD1L1, MAK, MAP10, MAP2K1, MAP3K11, MAPK1, MAPRE1, MASTL, MCPH1, MKKS, MKS1, MPHOSPH9, MPLKIP, MTUS1, MVB12A, MZT1, MZT2A, MZT2B, NDE1, NDEL1, NDRG1, NEDD1, NEIL1, NEK1, NEK2, NEK6, NEK7, NEURL4, NIN, NINL, NPHP4, NPM1, NUBP2, NUDCD2, ODF2, OFD1, PAFAH1B1, PARP3, PCM1, PCNT, PDCD6IP, PDE4D
5. PDE4DIP, PHF1, PKHD1, PLA2G3, PLEKHA7, PLK1, PLK2, PLK3, PLK4, POC1A, POC1B, POC5, PPP1R42, PPP4C, PPP4R2, PPP4R3A, PPP4R3B, PSKH1, PTK2, PTPN20, RAB11FIP3, RAB6C, RABGAP1, RASSF1, RASSF10, RASSF7, RBBP6, RELB, RGCC, RGS14, RITA1, RNF19A, ROCK1, ROCK2, RPGR, RPGRIP1L, RPS7, RTRAF, RUVBL1, SAC3D1, SASS6, SCLT1, SCYL1, SDCCAG8, SEPTIN1, SFI1, SGO1, SLMAP, SNCG, SNX10
6. SPAST, SPATC1, SPDL1, SPICE1, SSNA1, STARD9, TACC1, TACC2, TBCCD1, TCP1, TOPBP1, TPGS1, TRIOBP, TRIP4, TSKS, TSSK2, TTBK2, TTC19, TTC28, TTC8, TUBD1, TUBE1, TUBG1, TUBG2, TUBGCP2, TUBGCP3, TUBGCP4, TUBGCP5, TUBGCP6, UBXN6, UNC119, USP20, USP33, UXT, WDR35, YES1, ZFYVE26